Reaction: Acceptor + 5alpha-Androstane-3,17-dione <-> Reduced acceptor + Androst-4-ene-3,17-dione (SABIO-RK)
Pathways: Microbial metabolism in diverse environments; Steroid degradation; Steroid hormone biosynthesis
KEGG Reaction: R01834